A KEGG reference pathway (all organisms) (part 2 of 2)

## Reactions
* 1,1-Dichloroethylene epoxide => 2-(S-Glutathionyl)acetyl chloride. Reaction R07092: 1,1-Dichloroethylene epoxide + Glutathione <=> 2-(S-Glutathionyl)acetyl chloride + Hydrochloric acid [EC 2.5.1.18]. Catalysed by glutathione S-transferase (GST, gst, K00799); prostaglandin-H2 D-isomerase / glutathione transferase (HPGDS, K04097); glutathione S-transferase kappa 1 (GSTK1, K13299); glutathione S-transferase P (GSTP, K23790). Genes: human GSTO2, GSTA5, GSTT4, GSTA1, GSTA2, GSTA3, GSTA4, GSTM1, GSTM2, GSTM3, GSTM4, GSTM5, GSTP1, GSTT1, GSTT2, MGST1, MGST2, MGST3, GSTT2B, GSTO1, HPGDS, GSTK1; budding yeast GTT1, URE2; Arabidopsis GSTF7, GSTF6, GSTF5, GSTF4, GSTU18, ERD9, GSTU24, GSTU25, GSTU26, GSTU13, GSTU14, GSTF14, GSTU28, GSTU15, GSTU16, AT1G65820, GSTU12, GSTU11, GSTU10, GSTU23, GSTU22, GSTU21, GSTU20, GSTU19, GSTF3, GSTU7, GSTU6, GSTU5, GSTU4, GSTU3, GSTU2, GSTU1, GSTF9, GSTF10, GSTF8, GSTF11, GSTU8, GSTU27, GSTL2, ATGSTF13, GSTF2, GSTL1, GSTL3, GSTF12, GSTT1, GSTT3, GSTT2, GSTU9; E. coli gstB, gstA, yfcF.
* 2-(S-Glutathionyl)acetyl chloride => 2-(S-Glutathionyl)acetyl glutathione. Reaction R07094: 2-(S-Glutathionyl)acetyl chloride + Glutathione <=> 2-(S-Glutathionyl)acetyl glutathione + Hydrochloric acid [EC 2.5.1.18]. Catalysed by glutathione S-transferase (GST, gst, K00799); prostaglandin-H2 D-isomerase / glutathione transferase (HPGDS, K04097); glutathione S-transferase kappa 1 (GSTK1, K13299); glutathione S-transferase P (GSTP, K23790). Genes: human GSTO2, GSTA5, GSTT4, GSTA1, GSTA2, GSTA3, GSTA4, GSTM1, GSTM2, GSTM3, GSTM4, GSTM5, GSTP1, GSTT1, GSTT2, MGST1, MGST2, MGST3, GSTT2B, GSTO1, HPGDS, GSTK1; budding yeast GTT1, URE2; Arabidopsis GSTF7, GSTF6, GSTF5, GSTF4, GSTU18, ERD9, GSTU24, GSTU25, GSTU26, GSTU13, GSTU14, GSTF14, GSTU28, GSTU15, GSTU16, AT1G65820, GSTU12, GSTU11, GSTU10, GSTU23, GSTU22, GSTU21, GSTU20, GSTU19, GSTF3, GSTU7, GSTU6, GSTU5, GSTU4, GSTU3, GSTU2, GSTU1, GSTF9, GSTF10, GSTF8, GSTF11, GSTU8, GSTU27, GSTL2, ATGSTF13, GSTF2, GSTL1, GSTL3, GSTF12, GSTT1, GSTT3, GSTT2, GSTU9; E. coli gstB, gstA, yfcF.
* 2-(S-Glutathionyl)acetyl glutathione => 2-S-Glutathionyl acetate. Reaction R07124: 2-(S-Glutathionyl)acetyl glutathione + H2O <=> 2-S-Glutathionyl acetate + Glutathione.
* 2-(S-Glutathionyl)acetyl chloride => 2-S-Glutathionyl acetate. Reaction R07097: 2-(S-Glutathionyl)acetyl chloride + H2O <=> 2-S-Glutathionyl acetate.
* 1,1-Dichloroethylene => Chloroacetyl chloride. Reaction R07090: 1,1-Dichloroethylene + NADPH + Oxygen + H+ <=> Chloroacetyl chloride + NADP+ + H2O [EC 1.14.14.-]. Catalysed by cytochrome P450 family 2 subfamily E1 (CYP2E1, K07415). Genes: human CYP2E1.
* Chloroacetyl chloride => S-(2-Chloroacetyl)glutathione. Reaction R07093: Chloroacetyl chloride + Glutathione <=> S-(2-Chloroacetyl)glutathione + Hydrochloric acid [EC 2.5.1.18]. Catalysed by glutathione S-transferase (GST, gst, K00799); prostaglandin-H2 D-isomerase / glutathione transferase (HPGDS, K04097); glutathione S-transferase kappa 1 (GSTK1, K13299); glutathione S-transferase P (GSTP, K23790). Genes: human GSTO2, GSTA5, GSTT4, GSTA1, GSTA2, GSTA3, GSTA4, GSTM1, GSTM2, GSTM3, GSTM4, GSTM5, GSTP1, GSTT1, GSTT2, MGST1, MGST2, MGST3, GSTT2B, GSTO1, HPGDS, GSTK1; budding yeast GTT1, URE2; Arabidopsis GSTF7, GSTF6, GSTF5, GSTF4, GSTU18, ERD9, GSTU24, GSTU25, GSTU26, GSTU13, GSTU14, GSTF14, GSTU28, GSTU15, GSTU16, AT1G65820, GSTU12, GSTU11, GSTU10, GSTU23, GSTU22, GSTU21, GSTU20, GSTU19, GSTF3, GSTU7, GSTU6, GSTU5, GSTU4, GSTU3, GSTU2, GSTU1, GSTF9, GSTF10, GSTF8, GSTF11, GSTU8, GSTU27, GSTL2, ATGSTF13, GSTF2, GSTL1, GSTL3, GSTF12, GSTT1, GSTT3, GSTT2, GSTU9; E. coli gstB, gstA, yfcF.
* Chloroacetyl chloride => Chloroacetic acid. Reaction R07096: Chloroacetyl chloride + H2O <=> Chloroacetic acid.
* Trichloroethene => TCE epoxide. Reaction R07098: Trichloroethene + NADPH + Oxygen + H+ <=> TCE epoxide + NADP+ + H2O [EC 1.14.13.25, 1.14.14.1, 1.14.14.-]. Catalysed by cytochrome P450 family 1 subfamily A1 (CYP1A1, K07408); cytochrome P450 family 1 subfamily A2 (CYP1A2, K07409); cytochrome P450 family 2 subfamily E1 (CYP2E1, K07415). Genes: human CYP1A1, CYP1A2, CYP2E1.
* Reaction R07102: TCE epoxide <=> Dichloroacetyl chloride.
* Reaction R07103: Dichloroacetyl chloride <=> Dichloroacetate.
* Trichloroethene <=> Chloral. Reaction R07099: Trichloroethene + NADPH + Oxygen + H+ <=> Chloral + NADP+ + H2O [EC 1.14.14.1, 1.14.14.-]. Catalysed by cytochrome P450 family 1 subfamily A1 (CYP1A1, K07408); cytochrome P450 family 1 subfamily A2 (CYP1A2, K07409); cytochrome P450 family 2 subfamily E1 (CYP2E1, K07415). Genes: human CYP1A1, CYP1A2, CYP2E1.
* Chloral <=> Chloral hydrate. Reaction R07101: Chloral + H2O <=> Chloral hydrate.
* Chloral hydrate => Trichloroacetate. Reaction R07104: Chloral hydrate + NAD+ <=> Trichloroacetate + NADH + H+ [EC 1.2.1.5]. Catalysed by aldehyde dehydrogenase (NAD(P)+) (ALDH3, K00129). Genes: human ALDH3A1, ALDH1A3, ALDH3B1, ALDH3B2.
* Reaction R07123: Trichloroacetate <=> Dichloroacetate.
* Chloral hydrate => Trichloroethanol. Reaction R07105: Chloral hydrate + NADH + H+ <=> Trichloroethanol + NAD+ + H2O [EC 1.1.1.1]. Catalysed by S-(hydroxymethyl)glutathione dehydrogenase / alcohol dehydrogenase (frmA, ADH5, K00121); alcohol dehydrogenase 1/7 (ADH1_7, K13951); alcohol dehydrogenase 6 (ADH6, K13952); alcohol dehydrogenase, propanol-preferring (adhP, K13953); alcohol dehydrogenase 4 (ADH4, K13980). Genes: human ADH5, ADH1A, ADH1B, ADH1C, ADH7, ADH6, ADH4; budding yeast SFA1, ADH5, ADH3, ADH2, ADH1; Arabidopsis AT1G22430, AT1G22440, AT4G22110, AT5G42250, HOT5; E. coli frmA, adhP.
* Trichloroethanol <=> Trichloroethanol glucuronide. Reaction R07106: Trichloroethanol + UDP-glucuronate <=> Trichloroethanol glucuronide + UDP [EC 2.4.1.17]. Catalysed by glucuronosyltransferase (UGT, K00699). Genes: human UGT2B11, UGT2A1, UGT2B28, UGT1A10, UGT1A8, UGT1A7, UGT1A6, UGT1A5, UGT1A9, UGT1A4, UGT1A1, UGT1A3, UGT2A2, UGT2B4, UGT2B7, UGT2B10, UGT2B15, UGT2B17, UGT2A3.
* Trichloroethanol => Trichloroacetate. Reaction R07107: Trichloroethanol + 2 NADPH + 2 Oxygen + 2 H+ <=> Trichloroacetate + 2 NADP+ + 3 H2O [EC 1.14.14.-]. Catalysed by cytochrome P450 family 2 subfamily E1 (CYP2E1, K07415). Genes: human CYP2E1.
* Trichloroethene => S-(1,2-Dichlorovinyl)glutathione. Reaction R07100: Trichloroethene + Glutathione <=> S-(1,2-Dichlorovinyl)glutathione + Hydrochloric acid [EC 2.5.1.18]. Catalysed by glutathione S-transferase (GST, gst, K00799); prostaglandin-H2 D-isomerase / glutathione transferase (HPGDS, K04097); glutathione S-transferase kappa 1 (GSTK1, K13299); glutathione S-transferase P (GSTP, K23790). Genes: human GSTO2, GSTA5, GSTT4, GSTA1, GSTA2, GSTA3, GSTA4, GSTM1, GSTM2, GSTM3, GSTM4, GSTM5, GSTP1, GSTT1, GSTT2, MGST1, MGST2, MGST3, GSTT2B, GSTO1, HPGDS, GSTK1; budding yeast GTT1, URE2; Arabidopsis GSTF7, GSTF6, GSTF5, GSTF4, GSTU18, ERD9, GSTU24, GSTU25, GSTU26, GSTU13, GSTU14, GSTF14, GSTU28, GSTU15, GSTU16, AT1G65820, GSTU12, GSTU11, GSTU10, GSTU23, GSTU22, GSTU21, GSTU20, GSTU19, GSTF3, GSTU7, GSTU6, GSTU5, GSTU4, GSTU3, GSTU2, GSTU1, GSTF9, GSTF10, GSTF8, GSTF11, GSTU8, GSTU27, GSTL2, ATGSTF13, GSTF2, GSTL1, GSTL3, GSTF12, GSTT1, GSTT3, GSTT2, GSTU9; E. coli gstB, gstA, yfcF.
* 1,2-Dibromoethane => 2-Bromoacetaldehyde. Reaction R07112: 1,2-Dibromoethane + NADPH + Oxygen + H+ <=> 2-Bromoacetaldehyde + NADP+ + H2O + Hydrobromic acid [EC 1.14.14.-]. Catalysed by cytochrome P450 family 2 subfamily E1 (CYP2E1, K07415). Genes: human CYP2E1.
* 2-Bromoacetaldehyde => S-(Formylmethyl)glutathione. Reaction R07116: 2-Bromoacetaldehyde + Glutathione <=> S-(Formylmethyl)glutathione + Hydrobromic acid [EC 2.5.1.18]. Catalysed by glutathione S-transferase (GST, gst, K00799); prostaglandin-H2 D-isomerase / glutathione transferase (HPGDS, K04097); glutathione S-transferase kappa 1 (GSTK1, K13299); glutathione S-transferase P (GSTP, K23790). Genes: human GSTO2, GSTA5, GSTT4, GSTA1, GSTA2, GSTA3, GSTA4, GSTM1, GSTM2, GSTM3, GSTM4, GSTM5, GSTP1, GSTT1, GSTT2, MGST1, MGST2, MGST3, GSTT2B, GSTO1, HPGDS, GSTK1; budding yeast GTT1, URE2; Arabidopsis GSTF7, GSTF6, GSTF5, GSTF4, GSTU18, ERD9, GSTU24, GSTU25, GSTU26, GSTU13, GSTU14, GSTF14, GSTU28, GSTU15, GSTU16, AT1G65820, GSTU12, GSTU11, GSTU10, GSTU23, GSTU22, GSTU21, GSTU20, GSTU19, GSTF3, GSTU7, GSTU6, GSTU5, GSTU4, GSTU3, GSTU2, GSTU1, GSTF9, GSTF10, GSTF8, GSTF11, GSTU8, GSTU27, GSTL2, ATGSTF13, GSTF2, GSTL1, GSTL3, GSTF12, GSTT1, GSTT3, GSTT2, GSTU9; E. coli gstB, gstA, yfcF.
* Reaction R07114: S-(Formylmethyl)glutathione <=> Thiodiacetic acid.
* Reaction R07115: S-(Formylmethyl)glutathione <=> Thiodiacetic acid sulfoxide.
* Reaction R07120: S-(Formylmethyl)glutathione <=> S-(2-Hydroxyethyl)glutathione.
* Reaction R07118: S-(2-Hydroxyethyl)glutathione <=> S-(2-Hydroxyethyl)-N-acetyl-L-cysteine.
* 1,2-Dibromoethane => Glutathione episulfonium ion. Reaction R07113: 1,2-Dibromoethane + Glutathione + H+ <=> Glutathione episulfonium ion + 2 Hydrobromic acid [EC 2.5.1.18]. Catalysed by glutathione S-transferase (GST, gst, K00799); prostaglandin-H2 D-isomerase / glutathione transferase (HPGDS, K04097); glutathione S-transferase kappa 1 (GSTK1, K13299); glutathione S-transferase P (GSTP, K23790). Genes: human GSTO2, GSTA5, GSTT4, GSTA1, GSTA2, GSTA3, GSTA4, GSTM1, GSTM2, GSTM3, GSTM4, GSTM5, GSTP1, GSTT1, GSTT2, MGST1, MGST2, MGST3, GSTT2B, GSTO1, HPGDS, GSTK1; budding yeast GTT1, URE2; Arabidopsis GSTF7, GSTF6, GSTF5, GSTF4, GSTU18, ERD9, GSTU24, GSTU25, GSTU26, GSTU13, GSTU14, GSTF14, GSTU28, GSTU15, GSTU16, AT1G65820, GSTU12, GSTU11, GSTU10, GSTU23, GSTU22, GSTU21, GSTU20, GSTU19, GSTF3, GSTU7, GSTU6, GSTU5, GSTU4, GSTU3, GSTU2, GSTU1, GSTF9, GSTF10, GSTF8, GSTF11, GSTU8, GSTU27, GSTL2, ATGSTF13, GSTF2, GSTL1, GSTL3, GSTF12, GSTT1, GSTT3, GSTT2, GSTU9; E. coli gstB, gstA, yfcF.
* Glutathione episulfonium ion => S-(2-Hydroxyethyl)glutathione. Reaction R07117: Glutathione episulfonium ion + H2O <=> S-(2-Hydroxyethyl)glutathione.
* Reaction R07119: Glutathione episulfonium ion <=> S-[2-(N7-Guanyl)ethyl]-N-acetyl-L-cysteine.
* Aflatoxin B1 => Aflatoxin Q1. Reaction R09404: Aflatoxin B1 + Oxygen + NADPH + H+ <=> Aflatoxin Q1 + H2O + NADP+ [EC 1.14.14.1, 1.14.14.-]. Catalysed by cytochrome P450 family 3 subfamily A4 (CYP3A4, K17689); cytochrome P450 family 3 subfamily A5 (CYP3A5, K17690). Genes: human CYP3A4, CYP3A5.
* Aflatoxin B1 => Aflatoxin M1. Reaction R09405: Aflatoxin B1 + Oxygen + NADPH + H+ <=> Aflatoxin M1 + H2O + NADP+ [EC 1.14.14.1]. Catalysed by cytochrome P450 family 1 subfamily A2 (CYP1A2, K07409). Genes: human CYP1A2.
* Aflatoxin M1 => Aflatoxin-M1-8,9-epoxide. Reaction R09406: Aflatoxin M1 + Oxygen + NADPH + H+ <=> Aflatoxin-M1-8,9-epoxide + H2O + NADP+ [EC 1.14.14.1]. Catalysed by cytochrome P450 family 2 subfamily A13 (CYP2A13, K17685). Genes: human CYP2A13.
* Aflatoxin B1 => Aflatoxin B1-endo-8,9-epoxide. Reaction R09407: Aflatoxin B1 + Oxygen + NADPH + H+ <=> Aflatoxin B1-endo-8,9-epoxide + H2O + NADP+ [EC 1.14.14.1]. Catalysed by cytochrome P450 family 1 subfamily A2 (CYP1A2, K07409). Genes: human CYP1A2.
* Aflatoxin B1 => Aflatoxin B1-exo-8,9-epoxide. Reaction R09408: Aflatoxin B1 + Oxygen + NADPH + H+ <=> Aflatoxin B1-exo-8,9-epoxide + H2O + NADP+ [EC 1.14.14.1, 1.14.14.-]. Catalysed by cytochrome P450 family 1 subfamily A2 (CYP1A2, K07409); cytochrome P450 family 2 subfamily A6 (CYP2A6, K17683); cytochrome P450 family 2 subfamily A13 (CYP2A13, K17685); cytochrome P450 family 3 subfamily A4 (CYP3A4, K17689); cytochrome P450 family 3 subfamily A5 (CYP3A5, K17690). Genes: human CYP1A2, CYP2A6, CYP2A7, CYP2A13, CYP3A4, CYP3A5.
* Aflatoxin B1-exo-8,9-epoxide => Aflatoxin B1exo-8,9-epoxide-GSH. Reaction R09409: Aflatoxin B1-exo-8,9-epoxide + Glutathione <=> Aflatoxin B1exo-8,9-epoxide-GSH [EC 2.5.1.18]. Catalysed by glutathione S-transferase (GST, gst, K00799); prostaglandin-H2 D-isomerase / glutathione transferase (HPGDS, K04097); glutathione S-transferase kappa 1 (GSTK1, K13299); glutathione S-transferase P (GSTP, K23790). Genes: human GSTO2, GSTA5, GSTT4, GSTA1, GSTA2, GSTA3, GSTA4, GSTM1, GSTM2, GSTM3, GSTM4, GSTM5, GSTP1, GSTT1, GSTT2, MGST1, MGST2, MGST3, GSTT2B, GSTO1, HPGDS, GSTK1; budding yeast GTT1, URE2; Arabidopsis GSTF7, GSTF6, GSTF5, GSTF4, GSTU18, ERD9, GSTU24, GSTU25, GSTU26, GSTU13, GSTU14, GSTF14, GSTU28, GSTU15, GSTU16, AT1G65820, GSTU12, GSTU11, GSTU10, GSTU23, GSTU22, GSTU21, GSTU20, GSTU19, GSTF3, GSTU7, GSTU6, GSTU5, GSTU4, GSTU3, GSTU2, GSTU1, GSTF9, GSTF10, GSTF8, GSTF11, GSTU8, GSTU27, GSTL2, ATGSTF13, GSTF2, GSTL1, GSTL3, GSTF12, GSTT1, GSTT3, GSTT2, GSTU9; E. coli gstB, gstA, yfcF.
* Aflatoxin B1-exo-8,9-epoxide => Aflatoxin B1 diol. Reaction R09410: Aflatoxin B1-exo-8,9-epoxide + H2O <=> Aflatoxin B1 diol [EC 3.3.2.9]. Catalysed by microsomal epoxide hydrolase (EPHX1, K01253). Genes: human EPHX1.
* Reaction R09411: Aflatoxin B1 diol <=> Aflatoxin B1 dialdehyde.
* Reaction R09412: Aflatoxin B1 dialdehyde <=> 1,2,3,4-Tetrahydro-alpha,7-dihydroxy-beta-(hydroxymethyl)-9-methoxy-3,4-dioxocyclopenta[c][1]benzopyran-6-propanal. Catalysed by aflatoxin B1 aldehyde reductase (AKR7, K15303). Genes: human AKR7A3, AKR7L, AKR7A2.
* Reaction R09414: 1,2,3,4-Tetrahydro-alpha,7-dihydroxy-beta-(hydroxymethyl)-9-methoxy-3,4-dioxocyclopenta[c][1]benzopyran-6-propanal <=> 6-[2,3-Dihydroxy-1-(hydroxymethyl)propyl]-1,2-dihydro-7-hydroxy-9-methoxy-cyclopenta[c][1]benzopyran-3,4-dione. Catalysed by aflatoxin B1 aldehyde reductase (AKR7, K15303). Genes: human AKR7A3, AKR7L, AKR7A2.
* Reaction R09413: Aflatoxin B1 dialdehyde <=> alpha-(1,2-Dihydroxyethyl)-1,2,3,4-tetrahydro-7-hydroxy-9-methoxy-3,4-dioxocyclopenta[c][1]benzopyran-6-acetaldehyde. Catalysed by aflatoxin B1 aldehyde reductase (AKR7, K15303). Genes: human AKR7A3, AKR7L, AKR7A2.
* Reaction R09415: alpha-(1,2-Dihydroxyethyl)-1,2,3,4-tetrahydro-7-hydroxy-9-methoxy-3,4-dioxocyclopenta[c][1]benzopyran-6-acetaldehyde <=> 6-[2,3-Dihydroxy-1-(hydroxymethyl)propyl]-1,2-dihydro-7-hydroxy-9-methoxy-cyclopenta[c][1]benzopyran-3,4-dione. Catalysed by aflatoxin B1 aldehyde reductase (AKR7, K15303). Genes: human AKR7A3, AKR7L, AKR7A2.
* 7,12-Dimethylbenz[a]anthracene => 1a,11b-Dihydro-4,9-dimethylbenz[a]anthra[3,4-b]oxirene. Reaction R09416: 7,12-Dimethylbenz[a]anthracene + Oxygen + NADPH + H+ <=> 1a,11b-Dihydro-4,9-dimethylbenz[a]anthra[3,4-b]oxirene + H2O + NADP+ [EC 1.14.14.1]. Catalysed by cytochrome P450 family 1 subfamily B1 (CYP1B1, K07410). Genes: human CYP1B1.
* 1a,11b-Dihydro-4,9-dimethylbenz[a]anthra[3,4-b]oxirene => trans-3,4-Dihydro-3,4-dihydroxy-7,12-dimethylbenz[a]anthracene. Reaction R09417: 1a,11b-Dihydro-4,9-dimethylbenz[a]anthra[3,4-b]oxirene + H2O <=> trans-3,4-Dihydro-3,4-dihydroxy-7,12-dimethylbenz[a]anthracene [EC 3.3.2.9]. Catalysed by microsomal epoxide hydrolase (EPHX1, K01253). Genes: human EPHX1.
* trans-3,4-Dihydro-3,4-dihydroxy-7,12-dimethylbenz[a]anthracene => (1aalpha,2beta,3alpha,11calpha)-1a,2,3,11c-Tetrahydro-6,11-dimethylbenzo[6,7]phenanthro[3,4-b]oxirene-2,3-diol. Reaction R09418: trans-3,4-Dihydro-3,4-dihydroxy-7,12-dimethylbenz[a]anthracene + Oxygen + NADPH + H+ <=> (1aalpha,2beta,3alpha,11calpha)-1a,2,3,11c-Tetrahydro-6,11-dimethylbenzo[6,7]phenanthro[3,4-b]oxirene-2,3-diol + H2O + NADP+ [EC 1.14.14.1]. Catalysed by cytochrome P450 family 1 subfamily A1 (CYP1A1, K07408); cytochrome P450 family 1 subfamily B1 (CYP1B1, K07410). Genes: human CYP1A1, CYP1B1.
* 4-(N-Nitrosomethylamino)-1-(3-pyridyl)-1-butanone => 4-(Methylnitrosamino)-1-(3-pyridyl)-1-butanol. Reaction R09420: 4-(N-Nitrosomethylamino)-1-(3-pyridyl)-1-butanone + NADPH + H+ <=> 4-(Methylnitrosamino)-1-(3-pyridyl)-1-butanol + NADP+ [EC 1.1.1.146, 1.1.1.184, 1.3.1.20]. Catalysed by carbonyl reductase 1 (CBR1, K00079); carbonyl reductase 2 (CBR2, K00081); carbonyl reductase 3 (CBR3, K00084); 20alpha/3alpha-hydroxysteroid dehydrogenase / dihydrodiol dehydrogenase (AKR1C1, K00212); corticosteroid 11-beta-dehydrogenase isozyme 1 (HSD11B1, K15680). Genes: human CBR1, CBR3, AKR1C1, HSD11B1, HSD11B1L; Arabidopsis AT3G59710, AT5G51030, AT5G61830.
* 4-(Methylnitrosamino)-1-(3-pyridyl)-1-butanol => 1-(Methylnitrosoamino)-4-(3-pyridinyl)-1,4-butanediol. Reaction R09424: 4-(Methylnitrosamino)-1-(3-pyridyl)-1-butanol + Oxygen + NADPH + H+ <=> 1-(Methylnitrosoamino)-4-(3-pyridinyl)-1,4-butanediol + H2O + NADP+ [EC 1.14.14.1, 1.14.14.-]. Catalysed by cytochrome P450 family 2 subfamily A6 (CYP2A6, K17683); cytochrome P450 family 2 subfamily A13 (CYP2A13, K17685). Genes: human CYP2A6, CYP2A7, CYP2A13.
* Links 1-(Methylnitrosoamino)-4-(3-pyridinyl)-1,4-butanediol and N-Nitrosomethanamine + 5-(3-Pyridyl)-2-hydroxytetrahydrofuran. Reaction R09434: 1-(Methylnitrosoamino)-4-(3-pyridinyl)-1,4-butanediol <=> 5-(3-Pyridyl)-2-hydroxytetrahydrofuran + N-Nitrosomethanamine. Non-enzymatic.
* Reaction R09439: 5-(3-Pyridyl)-2-hydroxytetrahydrofuran <=> gamma-Hydroxy-3-pyridinebutanoate.
* 4-(Methylnitrosamino)-1-(3-pyridyl)-1-butanol => alpha-[3-[(Hydroxymethyl)nitrosoamino]propyl]-3-pyridinemethanol. Reaction R09425: 4-(Methylnitrosamino)-1-(3-pyridyl)-1-butanol + Oxygen + NADPH + H+ <=> alpha-[3-[(Hydroxymethyl)nitrosoamino]propyl]-3-pyridinemethanol + H2O + NADP+ [EC 1.14.14.1, 1.14.14.-]. Catalysed by cytochrome P450 family 2 subfamily A6 (CYP2A6, K17683); cytochrome P450 family 2 subfamily A13 (CYP2A13, K17685). Genes: human CYP2A6, CYP2A7, CYP2A13.
* Links alpha-[3-[(Hydroxymethyl)nitrosoamino]propyl]-3-pyridinemethanol and alpha-[3-(Nitrosoamino)propyl]-3-pyridinemethanol. Reaction R09432: alpha-[3-[(Hydroxymethyl)nitrosoamino]propyl]-3-pyridinemethanol <=> alpha-[3-(Nitrosoamino)propyl]-3-pyridinemethanol + Formaldehyde. Non-enzymatic.
* Links alpha-[3-(Nitrosoamino)propyl]-3-pyridinemethanol and 1-(3-Pyridinyl)-1,4-butanediol. Reaction R09436: alpha-[3-(Nitrosoamino)propyl]-3-pyridinemethanol + H2O <=> 1-(3-Pyridinyl)-1,4-butanediol + Nitrogen + H2O. Non-enzymatic.
* Reaction R09440: 1-(3-Pyridinyl)-1,4-butanediol <=> gamma-Hydroxy-3-pyridinebutanoate.
* Links 4-(Methylnitrosamino)-1-(3-pyridyl)-1-butanol and 4-(Methylnitrosamino)-1-(3-pyridyl)-1-butanol glucuronide. Reaction R09426: 4-(Methylnitrosamino)-1-(3-pyridyl)-1-butanol + UDP-glucuronate <=> 4-(Methylnitrosamino)-1-(3-pyridyl)-1-butanol glucuronide + UDP [EC 2.4.1.17]. Catalysed by glucuronosyltransferase (UGT, K00699). Genes: human UGT2B11, UGT2A1, UGT2B28, UGT1A10, UGT1A8, UGT1A7, UGT1A6, UGT1A5, UGT1A9, UGT1A4, UGT1A1, UGT1A3, UGT2A2, UGT2B4, UGT2B7, UGT2B10, UGT2B15, UGT2B17, UGT2A3.
* Links 4-(Methylnitrosamino)-1-(3-pyridyl)-1-butanol and NNAL-N-glucuronide. Reaction R09427: 4-(Methylnitrosamino)-1-(3-pyridyl)-1-butanol + UDP-glucuronate <=> NNAL-N-glucuronide + UDP [EC 2.4.1.17]. Catalysed by glucuronosyltransferase (UGT, K00699). Genes: human UGT2B11, UGT2A1, UGT2B28, UGT1A10, UGT1A8, UGT1A7, UGT1A6, UGT1A5, UGT1A9, UGT1A4, UGT1A1, UGT1A3, UGT2A2, UGT2B4, UGT2B7, UGT2B10, UGT2B15, UGT2B17, UGT2A3.
* Reaction R09430: 4-(Methylnitrosamino)-1-(3-pyridyl)-1-butanol <=> 4-(Methylnitrosamino)-1-(3-pyridyl-N-oxide)-1-butanol.
* 4-(N-Nitrosomethylamino)-1-(3-pyridyl)-1-butanone => 4-[(Hydroxymethyl)nitrosoamino]-1-(3-pyridinyl)-1-butanone. Reaction R09421: 4-(N-Nitrosomethylamino)-1-(3-pyridyl)-1-butanone + Oxygen + NADPH + H+ <=> 4-[(Hydroxymethyl)nitrosoamino]-1-(3-pyridinyl)-1-butanone + H2O + NADP+ [EC 1.14.14.1, 1.14.14.-]. Catalysed by cytochrome P450 family 2 subfamily E1 (CYP2E1, K07415); cytochrome P450 family 2 subfamily A6 (CYP2A6, K17683); cytochrome P450 family 2 subfamily A13 (CYP2A13, K17685); cytochrome P450 family 2 subfamily D6 (CYP2D6, K17712). Genes: human CYP2E1, CYP2A6, CYP2A7, CYP2A13, 107987478, CYP2D6, CYP2D7.
* Links 4-[(Hydroxymethyl)nitrosoamino]-1-(3-pyridinyl)-1-butanone and 4-(Nitrosoamino)-1-(3-pyridinyl)-1-butanone. Reaction R09431: 4-[(Hydroxymethyl)nitrosoamino]-1-(3-pyridinyl)-1-butanone <=> 4-(Nitrosoamino)-1-(3-pyridinyl)-1-butanone + Formaldehyde. Non-enzymatic.
* Links 4-(Nitrosoamino)-1-(3-pyridinyl)-1-butanone and 4-Hydroxy-1-(3-pyridinyl)-1-butanone. Reaction R09435: 4-(Nitrosoamino)-1-(3-pyridinyl)-1-butanone + H2O <=> 4-Hydroxy-1-(3-pyridinyl)-1-butanone + Nitrogen + H2O. Non-enzymatic.
* Reaction R09438: 4-Hydroxy-1-(3-pyridinyl)-1-butanone <=> 3-Succinoylpyridine.
* 4-(N-Nitrosomethylamino)-1-(3-pyridyl)-1-butanone => 4-Hydroxy-4-(methylnitrosoamino)-1-(3-pyridinyl)-1-butanone. Reaction R09423: 4-(N-Nitrosomethylamino)-1-(3-pyridyl)-1-butanone + Oxygen + NADPH + H+ <=> 4-Hydroxy-4-(methylnitrosoamino)-1-(3-pyridinyl)-1-butanone + H2O + NADP+ [EC 1.14.14.1, 1.14.14.-]. Catalysed by cytochrome P450 family 1 subfamily A1 (CYP1A1, K07408); cytochrome P450 family 2 subfamily A6 (CYP2A6, K17683); cytochrome P450 family 2 subfamily A13 (CYP2A13, K17685); cytochrome P450 family 3 subfamily A4 (CYP3A4, K17689). Genes: human CYP1A1, CYP2A6, CYP2A7, CYP2A13, CYP3A4.
* Reaction R09433: 4-Hydroxy-4-(methylnitrosoamino)-1-(3-pyridinyl)-1-butanone <=> 4-Oxo-1-(3-pyridyl)-1-butanone + N-Nitrosomethanamine. Non-enzymatic.
* Links 4-Oxo-1-(3-pyridyl)-1-butanone and 3-Succinoylpyridine. Reaction R10105: 4-Oxo-1-(3-pyridyl)-1-butanone + NADP+ + H2O <=> 3-Succinoylpyridine + NADPH + H+ [EC 1.2.1.83]. Enzyme: 3-succinoylsemialdehyde-pyridine dehydrogenase.
* Reaction R09429: 4-(N-Nitrosomethylamino)-1-(3-pyridyl)-1-butanone <=> 4-(Methylnitrosamino)-1-(1-oxido-3-pyridinyl)-1-butanone.
* 7,12-Dimethylbenz[a]anthracene => 7-Hydroxymethyl-12-methylbenz[a]anthracene. Reaction R09441: 7,12-Dimethylbenz[a]anthracene + Oxygen + NADPH + H+ <=> 7-Hydroxymethyl-12-methylbenz[a]anthracene + H2O + NADP+ [EC 1.14.14.-]. Catalysed by cytochrome P450 family 2 subfamily B6 (CYP2B6, K17709). Genes: human CYP2B6.
* 7-Hydroxymethyl-12-methylbenz[a]anthracene => 7-Hydroxymethyl-12-methylbenz[a]anthracene sulfate. Reaction R09444: 7-Hydroxymethyl-12-methylbenz[a]anthracene + 3'-Phosphoadenylyl sulfate <=> 7-Hydroxymethyl-12-methylbenz[a]anthracene sulfate + Adenosine 3',5'-bisphosphate [EC 2.8.2.14]. Catalysed by bile-salt sulfotransferase (SULT2A, K11822). Genes: human SULT2A1.
* 7,12-Dimethylbenz[a]anthracene => 7,12-Dimethylbenz[a]anthracene 5,6-oxide. Reaction R09442: 7,12-Dimethylbenz[a]anthracene + Oxygen + NADPH + H+ <=> 7,12-Dimethylbenz[a]anthracene 5,6-oxide + H2O + NADP+ [EC 1.14.14.1]. Catalysed by cytochrome P450 family 1 subfamily A1 (CYP1A1, K07408); cytochrome P450 family 1 subfamily B1 (CYP1B1, K07410). Genes: human CYP1A1, CYP1B1.
* 7,12-Dimethylbenz[a]anthracene 5,6-oxide => trans-5,6-Dihydro-5,6-dihydroxy-7,12-dimethylbenz[a]anthracene. Reaction R09443: 7,12-Dimethylbenz[a]anthracene 5,6-oxide + H2O <=> trans-5,6-Dihydro-5,6-dihydroxy-7,12-dimethylbenz[a]anthracene [EC 3.3.2.9]. Catalysed by microsomal epoxide hydrolase (EPHX1, K01253). Genes: human EPHX1.

## Other compounds on the map
* Nicotine (C00745)

Name of this pathway: Metabolism of xenobiotics by cytochrome P450
KEGG reference pathway map00980

## References
* Buckpitt A et al. Naphthalene-induced respiratory tract toxicity: metabolic mechanisms of toxicity. Drug Metab Rev 34:791-820 (2002) doi:10.1081/DMR-120015694
* Bolton JL et al. Role of quinones in toxicology. Chem Res Toxicol 13:135-60 (2000) doi:10.1021/tx9902082
* Halladay JS et al. Metabolism and disposition of [(14)C]1-nitronaphthalene in male Sprague-Dawley rats. Drug Metab Dispos 27:1456-65 (1999)
* Watt KC et al. Glutathione conjugation of electrophilic metabolites of 1-nitronaphthalene in rat tracheobronchial airways and liver: identification by mass spectrometry and proton nuclear magnetic resonance spectroscopy. Chem Res Toxicol 12:831-9 (1999) doi:10.1021/tx990023v
* Simmonds AC et al. Bioactivation of 1,1-dichloroethylene to its epoxide by CYP2E1 and CYP2F enzymes. Drug Metab Dispos 32:1032-9 (2004)
* Forkert PG et al. Pulmonary bioactivation of trichloroethylene to chloral hydrate: relative contributions of CYP2E1, CYP2F, and CYP2B1. Drug Metab Dispos 33:1429-37 (2005) doi:10.1124/dmd.105.005074
* Wormhoudt LW et al. Urinary thiodiacetic acid. A selective biomarker for the cytochrome P450-catalyzed oxidation of 1,2-dibromoethane in the rat. Drug Metab Dispos 25:508-15 (1997) PMID:9107551
* Brodie BB et al. Possible mechanism of liver necrosis caused by aromatic organic compounds. Proc Natl Acad Sci U S A 68:160-4 (1971) PMID:4395686
* Lodovici M et al. Benzo(a)pyrene diolepoxide (BPDE)-DNA adduct levels in leukocytes of smokers in relation to polymorphism of CYP1A1, GSTM1, GSTP1, GSTT1, and mEH. Cancer Epidemiol Biomarkers Prev 13:1342-8 (2004)
* Omura T et al. [Molecular Biology of P450] (In Japanese) Kodansya (2003)
* PubMed ids linked to this entry: 10490505, 10570027, 10725110, 12487150, 15298956, 15319346, 15987776, 4395686, 9107551
